Relations of Homo sapiens FKBP5 in HumanCyc, through Pathway Commons
The pairs below are inferred automatically from reactions and complexes. Any citations are for those, not for the pair itself.

FKBP5 controls consumption of peptidylproline (omega=180).
FKBP5 controls production of peptidylproline (omega=0).